EC 3.5.1.54: allophanate hydrolase (BRENDA) (part 2 of 2)
Reaction: urea-1-carboxylate + H2O = 2 CO2 + 2 NH3

Balotra, S.; Newman, J.; Cowieson, N.; French, N.; Campbell, P.; Briggs, L.; Warden, A.; Easton, C.; Peat, T.; Scott, C. X-Ray structure of the amidase domain of AtzF, the allophanate hydrolase from the cyanuric acid-mineralizing multienzyme complex (2015), Appl. Environ. Microbiol., 81, 470-480 .
Organisms: Pseudomonas sp. ADP
Protein: atzF (Q936X2)
Natural substrates and products: urea-1-carboxylate + H2O -> 2 CO2 + 2 NH3
Substrates and products: the catalytic reaction is catalyzed by either the full-length AtzF or the amidase domain of AtzF, AtzF467. There is no catalytic advantage conferred by the C terminus of AtzF in vitro
Function: structure analysis of the amidase domain of AtzF, the allophanate hydrolase from the cyanuric acid-mineralizing multienzyme complex, overview. AtzF forms a large, about 660-kDa, multienzyme complex with cyanuric acid amidohydrolase AtzD and biuret amidohydrolase AtzE that is capable of mineralizing cyanuric acid. The function of this complex may be to channel substrates from one active site to the next, effectively protecting unstable metabolites, such as allophanate, from solvent-mediated decarboxylation to a dead-end metabolic product. There is no catalytic advantage conferred by the C terminus of AtzF in vitro; physiological function (the activity of the allophanate hydrolase from Pseudomonas sp. strain ADP, AtzF, provides the final hydrolytic step for the mineralization of s-triazines, such as atrazine and cyanuric acid. The action of AtzF provides metabolic access to two of the three nitrogens in each triazine ring)
Variants: H488A (site-directed mutagenesis)
Subunits: dimer (N-terminal enzyme amidase domain AtzF467); structure analysis of the amidase domain of AtzF, the allophanate hydrolase from the cyanuric acid-mineralizing multienzyme complex, overview. AtzF forms a large, ca. 660-kDa, multienzyme complex with cyanuric acid amidohydrolase AtzD and biuret amidohydrolase AtzE. Analysis of the multimerization of AtzF and Atzf467 by small-angle x-ray scattering (SAXS)
pH optimum: 8-8.5 (assay at)
pH range: at pH 7, there is no significant difference in the residual activities recovered for AtzF, AtzF467, and AtzF H488A, but at pH 9.0, the apparent melting temperature (Tm) for AtzF467 is reduced from 44°C to 41°C, and although the apparent Tm for AtzF H488A is 45°C, it is lower than that for AtzF by nearly 1.5°C
Temperature optimum: 28 °C (assay at)
Crystal structure: purified recombinant amidase domain of allophanate hydrolase, AtzF467, X-ray diffraction structure determinations and analysis at 2.5 A resolution
Cloning: gene atzF, sequence comparisons, cloning of atzF and the truncated gene encoding the amidase (N-terminal) domain of AtzF (atzF467), recombinant expression of His-tagged wild-type and mutant enzymes in Escherichia coli strain BL21(DE3)
Purification: recombinant His-tagged wild-type and mutant enzymes from Escherichia coli strain BL21(DE3) by nickel affinity chromatography
Names used: AtzF

Zhao, J.; Zhu, L.; Fan, C.; Wu, Y.; Xiang, S. Structure and function of urea amidolyase (2018), Biosci. Rep., 38, BSR20171617 .
Organisms: Kluyveromyces lactis, Kluyveromyces lactis ATCC 8585, Kluyveromyces lactis CBS 2359, Kluyveromyces lactis DSM 70799, Kluyveromyces lactis NBRC 1267, Kluyveromyces lactis NRRL Y-1140, Kluyveromyces lactis WM37
Protein: Q6CP22 [Kluyveromyces lactis, Kluyveromyces lactis ATCC 8585, Kluyveromyces lactis CBS 2359, Kluyveromyces lactis DSM 70799, Kluyveromyces lactis NBRC 1267, Kluyveromyces lactis NRRL Y-1140, Kluyveromyces lactis WM37]
Natural substrates and products: urea-1-carboxylate + H2O -> 2 CO2 + 2 NH3 [Kluyveromyces lactis, Kluyveromyces lactis CBS 2359, Kluyveromyces lactis NRRL Y-1140, Kluyveromyces lactis DSM 70799, Kluyveromyces lactis WM37, Kluyveromyces lactis ATCC 8585, Kluyveromyces lactis NBRC 1267]
Substrates and products: allophanate is produced at the active site of the UC C-terminal domain and is translocated to that of the AH N-domain for subsequent reaction. Allophanate is translocated from the active site of UC C-terminal domain to that of the AH N-domain via diffusion through solvent, instead of being channeled through the dimer [Kluyveromyces lactis, Kluyveromyces lactis CBS 2359, Kluyveromyces lactis NRRL Y-1140, Kluyveromyces lactis DSM 70799, Kluyveromyces lactis WM37, Kluyveromyces lactis ATCC 8585, Kluyveromyces lactis NBRC 1267]
Function: metabolism (urea amidolyase catalyzes the conversion of urea to ammonium, the essential first step in utilizing urea as a nitrogen source) [Kluyveromyces lactis]; urea amidolyase is composed of urea carboxylase (UC) and allophanate hydrolase (AH) domains. UC converts urea to allophanate, and AH subsequently converts it to ammonium. The AH domain is composed of N- and C-domains, which catalyze sequential reactions in the allophanate to ammonium conversion [Kluyveromyces lactis]
Variants: G559E/G572E (site-directed mutagenesis, the mutant shows abolished activity) [Kluyveromyces lactis]; generation of the KlUADELTABCCP construct via insertion a stop codon after base pair 5223 [Kluyveromyces lactis]; S177A (site-directed mutagenesis, the mutation inactivates the isolated KlAH) [Kluyveromyces lactis]
Subunits: homodimer (2 * 190000, recombinant enzyme, SDS-PAGE) [Kluyveromyces lactis]; analysis of interactions between the KlUA monomers [Kluyveromyces lactis]; urea amidolyase is composed of urea carboxylase (UC) and allophanate hydrolase (AH) domains. KlUC and KlAH are monomeric and dimeric in solution, respectively. The relatively smaller UC-AH interface therefore does not play a major role in the UA holo-enzyme assembly. In the isolated KlAH, the active sites are located near the dimer interface. The extensive interactions at the dimer interface most likely stabilize the structure of the active sites. Consistent with this, the G559E/G572E mutation that renders the isolated KlAH monomeric severely inhibited its activity [Kluyveromyces lactis]
Molecular weight: 400000 Da (gel filtration) [Kluyveromyces lactis]
pH optimum: 8 (assay at) [Kluyveromyces lactis]
Crystal structure: purified recombinant His-tagged enzyme, sitting drop vapor diffusion method, mixing of protein in 0.5 mM urea, 0.5 mM ADP, and 0.5 mM sodium malonate, pH 7.0, with reservoir solution containing 0.1 M Tris/HCl, pH 7.5, 0.2 M ammonium sulfate, 12% PEG 8000, and 2% PEG 3350, X-ray diffraction structure determination and analysis at 6.5 A resolution, modelling by molecular replacement method using the structures of KlUC (PDB 3VA7) and KlAH (PDB 4ISS) as search models [Kluyveromyces lactis]
Cloning: gene KLLA0_E08119g, phylogenetic analysis, recombinant expression of His-tagged wild-type and mutant enzymes in Escherichia coli strain BL21(DE3)Star [Kluyveromyces lactis]
Purification: recombinant His-tagged wild-type and mutant enzymes from Escherichia coli strain BL21(DE3)Star by nickel affinity chromatography and gel filtration [Kluyveromyces lactis]
Names used: KlAH [Kluyveromyces lactis]; KLLA0_E08119g [Kluyveromyces lactis]; urea amidolyase [Kluyveromyces lactis]

Zhang, Z.; Zhang, J.; Zheng, Q.; Kong, C.; Li, Z.; Zhang, H.; Ma, J. Theoretical investigation on binding process of allophanate to allophanate hydrolase (2015), Chem. Res. Chin. Univ., 31, 1023-1028 .
Organisms: Granulibacter bethesdensis, Granulibacter bethesdensis ATCC BAA-1260, Granulibacter bethesdensis CGDNIH1
Protein: GbCGDNIH1_1744 (Q0BRB0) [Granulibacter bethesdensis, Granulibacter bethesdensis ATCC BAA-1260, Granulibacter bethesdensis CGDNIH1]
Natural substrates and products: urea-1-carboxylate + H2O -> 2 CO2 + 2 NH3 [Granulibacter bethesdensis, Granulibacter bethesdensis ATCC BAA-1260, Granulibacter bethesdensis CGDNIH1]
Substrates and products: binding process of allophanate to allophanate hydrolase, computational analysis, enzyme-substrate interaction, overview [Granulibacter bethesdensis, Granulibacter bethesdensis ATCC BAA-1260, Granulibacter bethesdensis CGDNIH1]
Function: evolution (allophanate hydrolase (AH) is a member of the AS family) [Granulibacter bethesdensis]; binding process of allophanate to allophanate hydrolase, computational analysis using the three-dimensional structure of AH, PDB ID 4GYS, quantum chemistry calculations and molecular dynamics simulation, overview. The optimal enzyme-substrate complex conformation demonstrates that along with Arg307 and Tyr299, Gly124 is also one of the key anchor residues in the stable complex. The energetic calculation suggests the existence of an intermediate state in the enzyme-substrate binding process. The further atomic-level investigation illuminates that Tyr299, Arg307 and Ser172 can stabilize the substrate in the intermediate state. By this token, the residues Arg307 and Tyr299 function in both binding process and getting stable state. Active site structure with docked allophanate, overview [Granulibacter bethesdensis]; physiological function (allophanate hydrolase catalyzes the hydrolysis reaction of allophanate, an intermediate in Atrazine degradation and urea catabolism pathways, to produce ammonia and carbon dioxide) [Granulibacter bethesdensis]
Crystal structure: three-dimensional structure analysis using PDB ID 4GYS [Granulibacter bethesdensis]
Names used: GbCGDNIH1_1744 [Granulibacter bethesdensis]

Yuvarajan, S.; Hameed, A.; Arun, A.B.; Saptami, K.; Rekha, P.D. Urease-negative uropathogen Kalamiella piersonii YU22 metabolizes urea by urea carboxylase and allophanate hydrolase enzyme system (2022), Microbiol. Res., 263, 127142.
Organisms: Pantoea piersonii, Pantoea piersonii YU22
Protein: A0AAJ5UBK2 (Kalamiella piersonii strain YU22 / MCC3118) [Pantoea piersonii, Pantoea piersonii YU22]
Natural substrates and products: urea-1-carboxylate + H2O -> 2 CO2 + 2 NH3 [Pantoea piersonii, Pantoea piersonii YU22]
Function: metabolism (presence of an alternate enzyme system for urea breakdown namely urea carboxylase (UC, EC 6.3.4.6) and allophanate hydrolase (AH) in comparison to the major pathway through the activity of the enzyme urease. The urease-negative strain YU22 can utilize the UC and AH system for urea metabolism. Altered gene expression shows the evidence for active UC and AH pathway for urea degradation, overview. Significant higher expression of UC (7.6-26.7fold), and AH (18.7-39.3-old) genes are found in the presence of urea during 24-72 h of incubation, whereas, their expressions declines marginally at 96 h) [Pantoea piersonii]; physiological function (many urease-negative pathogenic bacteria may utilize the urea carboxylase (UC) and allophanate hydrolase (AH) enzyme system to gain advantages for their survival in different host conditions) [Pantoea piersonii]
Source tissue: Growth kinetics of YU22 cells in M9 media containing urea, urea + glucose, L-asparagine, L-asparagine + glucose and glucose alone, overview [Pantoea piersonii]
Variants: significantly higher concentrations of extracellular NH4-N are detected in the cultures along with overexpression of urea carboxylase (UC) and allophanate hydrolase (AH) genes. The bacterium forms biofilm, and displays swimming and swarming motilities in presence of urea. Additional glucose supply to urea boosts the colonization but ameliorates the media alkalization and ammonification through suppression of gene expressions encoding UC and AH [Pantoea piersonii]
Cloning: gene atzF, qualitative and quantitative RT-PCR enzyme expression analysis [Pantoea piersonii]
Names used: AtzF [Pantoea piersonii]